Organism: Escherichia coli (strain UTI89 / UPEC)

Member: 3-ketoacyl-CoA thiolase, gene fadA (UTI89_C4430), UniProt Q1R467, EC 2.3.1.16
  an acyl-CoA + acetyl-CoA = a 3-oxoacyl-CoA + CoA [RHEA:21564]
  Location: Cytoplasm
  Function: Catalyzes the final step of fatty acid oxidation in which acetyl-CoA is released and the CoA ester of a fatty acid two carbons shorter is formed.
  Evidence for the pathway: by sequence model
Member: Fatty acid oxidation complex subunit alpha, gene fadB (UTI89_C4431), UniProt Q1R466, EC 4.2.1.17, 5.1.2.3, 5.3.3.8, 1.1.1.35
  a (3S)-3-hydroxyacyl-CoA + NAD(+) = a 3-oxoacyl-CoA + NADH + H(+) [RHEA:22432]
  a (3S)-3-hydroxyacyl-CoA = a (2E)-enoyl-CoA + H2O [RHEA:16105]
  a 4-saturated-(3S)-3-hydroxyacyl-CoA = a (3E)-enoyl-CoA + H2O [RHEA:20724]
  (3S)-3-hydroxybutanoyl-CoA = (3R)-3-hydroxybutanoyl-CoA [RHEA:21760]
  a (3Z)-enoyl-CoA = a 4-saturated (2E)-enoyl-CoA [RHEA:45900]
  a (3E)-enoyl-CoA = a 4-saturated (2E)-enoyl-CoA [RHEA:45228]
  Function: Involved in the aerobic and anaerobic degradation of long-chain fatty acids via beta-oxidation cycle. Catalyzes the formation of 3-oxoacyl-CoA from enoyl-CoA via L-3-hydroxyacyl-CoA. It can also use D-3-hydroxyacyl-CoA and cis-3-enoyl-CoA as substrate.
  Evidence for the pathway: by sequence model
Member: 3-ketoacyl-CoA thiolase, gene fadI (UTI89_C2626), UniProt Q1R971, EC 2.3.1.16
  an acyl-CoA + acetyl-CoA = a 3-oxoacyl-CoA + CoA [RHEA:21564]
  Location: Cytoplasm
  Function: Catalyzes the final step of fatty acid oxidation in which acetyl-CoA is released and the CoA ester of a fatty acid two carbons shorter is formed.
  Evidence for the pathway: by sequence model
Member: Fatty acid oxidation complex subunit alpha, gene fadJ (UTI89_C2625), UniProt Q1R972, EC 4.2.1.17, 5.1.2.3, 1.1.1.35
  a (3S)-3-hydroxyacyl-CoA = a (2E)-enoyl-CoA + H2O [RHEA:16105]
  a 4-saturated-(3S)-3-hydroxyacyl-CoA = a (3E)-enoyl-CoA + H2O [RHEA:20724]
  a (3S)-3-hydroxyacyl-CoA + NAD(+) = a 3-oxoacyl-CoA + NADH + H(+) [RHEA:22432]
  (3S)-3-hydroxybutanoyl-CoA = (3R)-3-hydroxybutanoyl-CoA [RHEA:21760]
  Location: Cytoplasm
  Evidence for the pathway: by sequence model

Pathway: fatty acid beta-oxidation (lipid metabolism) in Escherichia coli (strain UTI89 / UPEC).
